MNXR144498: bifunctional dihydrofolate reductase-thymidylate synthase 1 / DHFR-TS (THY-1)

Reaction: NADH (MNXM10) + folate (MNXM617) = (6S)-5,6,7,8-tetrahydrofolate (MNXM1103936) + NAD(+) (MNXM8)
Not balanced or not checked.
Compounds:
- NADH (MNXM10; chebi:57945), C21H27N7O14P2, charge -2, SMILES NC(=O)C1=CN([C@@H]2O[C@H](COP(=O)([O-])OP(=O)([O-])OC[C@H]3O[C@@H](N4C=NC5=C4N=CN=C5N)[C@H](O)[C@@H]3O)[C@@H](O)[C@H]2O)C=CC1
- folate (MNXM617; chebi:62501), C19H17N7O6, charge -2, SMILES NC1=NC2=C(N=C(CNC3=CC=C(C(=O)N[C@@H](CCC(=O)[O-])C(=O)[O-])C=C3)C=N2)C(=O)N1
- (6S)-5,6,7,8-tetrahydrofolate (MNXM1103936; chebi:57453), C19H21N7O6, charge -2, SMILES NC1=NC2=C(N[C@@H](CNC3=CC=C(C(=O)N[C@@H](CCC(=O)[O-])C(=O)[O-])C=C3)CN2)C(=O)N1
- NAD(+) (MNXM8; chebi:57540), C21H26N7O14P2, charge -1, SMILES NC(=O)C1=CC=C[N+]([C@@H]2O[C@H](COP(=O)([O-])OP(=O)([O-])OC[C@H]3O[C@@H](N4C=NC5=C4N=CN=C5N)[C@H](O)[C@@H]3O)[C@@H](O)[C@H]2O)=C1
EC numbers: 1.5.1.3 (dihydrofolate reductase)

The same reaction in each source database:
- ModelSEED rxn00685 (bifunctional dihydrofolate reductase-thymidylate synthase 1 / DHFR-TS (THY-1); 5,6,7,8-Tetrahydrofolate:NAD+ oxidoreductase; R_R00937_c): NAD + Tetrahydrofolate = NADH + 3 H+ + Folate
